AZ 002
Sus scrofa, Comparative Toxicogenomics Database, MeSH C100697

Interactions in context:
- INS protein promotes the reaction [AZ 002 results in increased uptake of Glucose] (PMID 8699633)
